SNAPC3
Organism: Homo sapiens

Complexes listed under this subunit:
1. SNAPC1, SNAPC4, SNAPC3 [PDB; PDB:7xur]